Bongkrekic Acid
Rattus norvegicus, Comparative Toxicogenomics Database, MeSH D001865

Interactions in context:
- Bongkrekic Acid inhibits the reaction [[Diamide co-treated with Glutathione] results in increased activity of MGST1 protein] (PMID 18634816)
- Bongkrekic Acid inhibits the reaction [oxophenylarsine binds to SLC25A4 protein] (PMID 18667415)

Effects on cell and tissue processes:
- Bongkrekic Acid inhibits the reaction [cadmium acetate results in decreased ATP biosynthetic process], in Kidney Tubules, Proximal, Cells, Cultured (PMID 27717697)
- Bongkrekic Acid inhibits the reaction [Troglitazone results in increased positive regulation of mitochondrial membrane permeability], in Liver, Mitochondria (PMID 31708537)
- Bongkrekic Acid inhibits the reaction [[Diamide co-treated with Glutathione] results in increased positive regulation of release of cytochrome c from mitochondria], in Liver, Mitochondria, Liver (PMID 18634816)
